Ligand: Myl9
Organism: Mus musculus
Protein name: Myosin regulatory light polypeptide 9

Receptors in cell-cell communication lists:
- Cd69 (Early activation antigen CD69): listed by ConnectomeDB2025, LIANA mouse consensus; PMID 28783682